Curated chemical-gene interactions, Comparative Toxicogenomics Database
Organism: Homo sapiens

Interactions in context:
- the compound binds to and results in decreased activity of GAD1 protein (PMID 35151785)
- the compound binds to and results in decreased activity of GAD2 protein (PMID 35151785)

Compound: Allylglycine (MeSH D000501)
